LPS lipid A biosynthesis in Clostridium botulinum (strain Eklund 17B / Type B)

Class: Bacterial outer membrane biogenesis

Member: Bifunctional protein GlmU, gene glmU (CLL_A0148), UniProt B2TI07, EC 2.7.7.23, 2.3.1.157
  alpha-D-glucosamine 1-phosphate + acetyl-CoA = N-acetyl-alpha-D-glucosamine 1-phosphate + CoA + H(+) [RHEA:13725]
  N-acetyl-alpha-D-glucosamine 1-phosphate + UTP + H(+) = UDP-N-acetyl-alpha-D-glucosamine + diphosphate [RHEA:13509]
  Cofactors: Mg(2+)
  Location: Cytoplasm
  Function: Catalyzes the last two sequential reactions in the de novo biosynthetic pathway for UDP-N-acetylglucosamine (UDP-GlcNAc). The C-terminal domain catalyzes the transfer of acetyl group from acetyl coenzyme A to glucosamine-1-phosphate (GlcN-1-P) to produce N-acetylglucosamine-1-phosphate (GlcNAc-1-P), which is converted into UDP-GlcNAc by the transfer of uridine 5-monophosphate (from uridine 5-triphosphate), a reaction catalyzed by the N-terminal domain.
  Evidence for the pathway: by sequence model
